Drug: Dihexyverine (INN)
KEGG drug D07821

Properties:
  Formula: C20H35NO2
  Exact mass: 321.2668
  Mol weight: 321.50

Efficacy:
  Antispasmodic, Muscarinic acetylcholine receptor antagonist

Pathways of the targets:
  Neuroactive ligand-receptor interaction (hsa04080)
  Cholinergic synapse (hsa04725)

Class:
  Neuropsychiatric agent
  DG01491  Muscarinic cholinergic receptor antagonist

Classification:
  Anatomical Therapeutic Chemical (ATC) classification > A ALIMENTARY TRACT AND METABOLISM > A03 DRUGS FOR FUNCTIONAL GASTROINTESTINAL DISORDERS > A03A DRUGS FOR FUNCTIONAL GASTROINTESTINAL DISORDERS > A03AA Synthetic anticholinergics, esters with tertiary amino group > A03AA08 Dihexyverine
  Drug groups > Neuropsychiatric agent > DG01491  Muscarinic cholinergic receptor antagonist > DG00033  Dihexyverine
  Target-based classification of drugs > G Protein-coupled receptors > Rhodopsin family > Acetylcholine (muscarinic) > CHRM

Comment:
  ATC code: A03AA08
  Chemical structure group: DG00033

Cross-references:
  CAS: 561-77-3
  PubChem: 96024518
  LigandBox: D07821
  J-GLOBAL: J6.497A
